Causal activity model. Organism: Mus musculus.

1. activity of Selenon [PMID 32661288]
   occurs in: mitochondria-associated endoplasmic reticulum membrane contact site [PMID 32661288]
   is causally upstream of or within calcium ion transport [PMID 32661288]

2. activity of Selenon [PMID 32661288]
   occurs in: mitochondria-associated endoplasmic reticulum membrane contact site [PMID 32661288]
   is causally upstream of or within membrane organization [PMID 32661288]

3. activity of Selenon [PMID 32661288]
   occurs in: mitochondrion [PMID 32661288]
   is causally upstream of or within generation of precursor metabolites and energy [PMID 32661288]

4. activity of Selenon [PMID 32661288]
   occurs in: mitochondrial membrane [PMID 32661288]

5. activity of Selenon [PMID 32661288]
   is causally upstream of or within muscle tissue development [PMID 32661288]

6. activity of Selenon [PMID 32661288]
   is causally upstream of or within neuromuscular process [PMID 32661288]

Gene products: Selenon

Model: Selenon mouse PMID:32661288